# Solasodine
KEGG compound C10822
Also called: (3beta,22alpha,25R)-Spirosol-5-en-3-ol

[Properties]
- Formula: C27H43NO2
- Exact mass: 413.3294
- Mol weight: 413.63

[Reactions]
- Cholest-5-ene-3beta,26-diol <=> Solasodine (R08506)

[Pathways]
- Biosynthesis of alkaloids derived from terpenoid and polyketide (map01066)

[Classification]
- Lipids > ST  Sterol lipids > ST01 Sterols > ST0115 Solanidines and alkaloid derivatives
- Phytochemical compounds > Alkaloids > Alkaloids derived by amination reactions > Steroid alkaloids

[Cross-references]
- CAS: 126-17-0
- PubChem: 13005
- ChEBI: 9190
- LIPIDMAPS: LMST01150004
- KNApSAcK: C00002264
- NIKKAJI: J59.535G
